UBE2D3P1 (Homo sapiens): relations recorded in Comparative Toxicogenomics Database

UBE2D3P1 is affected by Acetylglucosamine [PMID 18047607].